MNXR174773: monosaccharide-transporting ATPase

Reaction: H(+) [side 1] + ADP [side 1] + D-erythrose [side 1] + phosphate [side 1] = ATP [side 1] + D-erythrose [side 2] + H2O [side 1]
Mass and charge balanced. Transport between compartments.
Compounds:
- H(+) (MNXM1; mnx:PROTON), H, charge 1, SMILES [H+]
- ADP (MNXM40333; chebi:456216), C10H12N5O10P2, charge -3, SMILES NC1=NC=NC2=C1N=CN2[C@@H]1O[C@H](COP(=O)([O-])OP(=O)([O-])[O-])[C@@H](O)[C@H]1O
- D-erythrose (MNXM737002; chebi:27904), C4H8O4, charge 0, SMILES O=C[C@H](O)[C@H](O)CO
- phosphate (MNXM9; chebi:43474), HO4P, charge -2, SMILES [H]OP(=O)([O-])[O-]
- ATP (MNXM3; chebi:30616), C10H12N5O13P3, charge -4, SMILES NC1=NC=NC2=C1N=CN2[C@@H]1O[C@H](COP(=O)([O-])OP(=O)([O-])OP(=O)([O-])[O-])[C@@H](O)[C@H]1O
- H2O (WATER; mnx:WATER), H2O, charge 0, SMILES [H]O[H]
EC numbers: 3.6.3.17 (Transferred entry: 7.5.2.8)

The same reaction in each source database:
- ModelSEED rxn18453 (monosaccharide-transporting ATPase; 3.6.3.17-RXN.ce.metaexp.ERYTHROSE_ERYTHROSE; ATP phosphohydrolase (monosaccharide-importing)): H2O [inside] + ATP [inside] + D-Erythrose [outside] = ADP [inside] + Phosphate [inside] + H+ [inside] + D-Erythrose [inside]
